BMP Signaling Pathway in Dentin Development and Diseases
BMP Signaling Pathway in Dentin Development and Diseases. Mengmeng Liu, et al. Cells. 2022 Jul;11(14):2216. PMC9317121, F11

Smad-independent signaling pathways. BMP signal transduction involves a number of ligands, type I and type II serine/threonine kinase receptors and coreceptors, which regulate the activation of intracellular mediators in interactions with extracellular stimuli. Smad-independent signaling through phosphorylated TAK (pTAK), protein kinases A and C (PKA/C), and PI3K/Akt. Ligand binding induces the formation of the receptor complex. BMP receptors linked to the TAK1/TAB1 phosphorylate and activate the downstream MAPKs, including p38, ERK1/2, and JNK, respectively. Consequently, activation of these kinases leads to the phosphorylation of several transcriptional factors, activating the transcription of downstream target genes. In addition, PI3K/Akt and PKA/C are phosphorylated by BMP receptors. Then activated PI3K/Akt and PKA/C phosphorylate their downstream transcription factors. These activated transcription factors bind to their binding responsible elements in their target gene regulatory regions and upregulate the expression of DSPP and DMP1 genes and induce dental mesenchymal cell differentiation and dentin formation. Akt, (v-Akt murine thymoma viral oncogene)/PKB (protein kinase B); ERKs, extracellular signal-regulated kinases; JNKs, c-Jun NH2-terminal kinases; PI3K, phosphoinositol 3-Kinase; PKA, protein kinase A; PKC, protein kinase C. The figure is partially adapted with permission from Wu et al., 2016, ref. [].

Automatic matches of the figure's words to Homo sapiens gene names (unchecked): BMP2, BMP5, BMP3, PAX9, RUNX2, MSX2, MSX1, DSPP, DMP1
